# CUBAM-megalin complex

Organism: Rattus norvegicus
Source: CORUM
Cell line: renal total and apical BBMs (brush border membranes)
Purification: coimmunoprecipitation; pull down
Reference: PMID 17990981

Turnover studies do suggest that cubilin may be degraded faster in cells silenced for the AMNor megalin gene. Thus mutual interaction between AMN, cubilin and megalin may be important in the intracellular stability of the CUBAM complex.

Subunits (3):
- Amn (amnion associated transmembrane protein): Amnion-associated transmembrane protein
- Cubn (cubilin): Cubilin
- Lrp2 (LDL receptor related protein 2): Low-density lipoprotein receptor-related protein 2

Synonyms: cubilin-Amn-megalin complex
Functions: endocytosis
